SEED subsystem: CBSS-208964.1.peg.3826

Functional roles, each with the reactions it catalyses.

Cytosol aminopeptidase PepA (EC 3.4.11.1)
  rxn00650: H2O + Cys-Gly <=> Glycine + L-Cysteine
  rxn12633: H2O + ala-L-asp-L <=> L-Alanine + L-Aspartate
  rxn12634: H2O + gly-glu-L <=> L-Glutamate + Glycine
  rxn12635: H2O + Gly-Met <=> Glycine + L-Methionine
  rxn12636: H2O + H+ + met-L-ala-L <=> L-Alanine + L-Methionine
  rxn12637: H2O + gly-asp-L <=> Glycine + L-Aspartate
  rxn12638: H2O + gly-pro-L <=> Glycine + L-Proline
  rxn12639: H2O + Ala-Gln <=> L-Alanine + L-Glutamine
  rxn12640: H2O + ala-L-glu-L <=> L-Glutamate + L-Alanine
  rxn12641: H2O + L-alanylglycine <=> Glycine + L-Alanine
  rxn12642: H2O + Ala-His <=> L-Alanine + H+ + L-Histidine
  rxn12643: H2O + Ala-Leu <=> L-Alanine + L-Leucine
  rxn12644: H2O + ala-L-Thr-L <=> L-Alanine + L-Threonine
  rxn12645: H2O + gly-asn-L <=> Glycine + L-Asparagine
  rxn12646: H2O + Gly-Gln <=> Glycine + L-Glutamine
  rxn12844: H2O + Gly-Cys <=> Glycine + L-Cysteine
  rxn12845: H2O + Gly-Leu <=> Glycine + L-Leucine
  rxn12846: H2O + Gly-Phe <=> Glycine + L-Phenylalanine
  rxn12847: H2O + Gly-Tyr <=> Glycine + L-Tyrosine
Valyl-tRNA synthetase (EC 6.1.1.9)
  rxn13782: (nothing) <=> Protein biosynthesis

Class: Clustering-based subsystems > relates permeases with chi component of DNA pol and Val tRNA syn